Network: CCL5/11/13/26/28 to HCMV US28 signaling
KEGG network element N01183, Homo sapiens
Type: Pathogen

Definition:
(CCL5,CCL11,CCL13,CCL26,CCL28) -> US28

Steps:
1. (CCL5,CCL11,CCL13,CCL26,CCL28) activates US28.

Perturbants:
- K22781 (US28)  US28; HCMV envelope protein US28

Genes:
- CCL5; C-C motif chemokine ligand 5 (GeneID 6352)
- CCL11; C-C motif chemokine ligand 11 (GeneID 6356)
- CCL13; C-C motif chemokine ligand 13 (GeneID 6357)
- CCL26; C-C motif chemokine ligand 26 (GeneID 10344)
- CCL28; C-C motif chemokine ligand 28 (GeneID 56477)

Network maps:
- Cytokine-cytokine receptor interaction (viruses) (nt06150)

Pathways:
- Viral protein interaction with cytokine and cytokine receptor (hsa04061)

Diseases:
- Cytomegalovirus infection (H00368)

References:
- Pontejo SM and Murphy PM. Chemokines encoded by herpesviruses. J Leukoc Biol 102:1199-1217 (2017) doi:10.1189/jlb.4RU0417-145RR
- de Munnik SM et al. Modulation of cellular signaling by herpesvirus-encoded G protein-coupled receptors. Front Pharmacol 6:40 (2015) doi:10.3389/fphar.2015.00040
- Vischer HF et al. Herpesvirus-encoded GPCRs: neglected players in inflammatory and proliferative diseases? Nat Rev Drug Discov 13:123-39 (2014) doi:10.1038/nrd4189
